Adora3 (MGI:MGI:104847)
GO-CAM causal activity model. Organism: Mus musculus.

Annotated activities:
- Adora3 has G protein-coupled adenosine receptor activity; occurs in mast cell [direct assay: PMID 12817016]
- Adora3 has G protein-coupled adenosine receptor activity [mutant phenotype: PMID 10660615]
- Adora3 acts causally upstream of or within positive regulation of calcium-mediated signaling [direct assay: PMID 12817016]
- Adora3 acts causally upstream of or within positive regulation of leukocyte migration (occurs in lung) [genetic interaction: PMID 15240734]
- Adora3 acts causally upstream of or within positive regulation of mast cell degranulation [direct assay: PMID 12817016]
- Adora3 acts causally upstream of or within positive regulation of inflammatory response [genetic interaction: PMID 15240734]
- Adora3 acts causally upstream of or within positive regulation of mucus secretion [mutant phenotype: PMID 15240734]
- Adora3 acts causally upstream of or within positive regulation of phosphatidylinositol 3-kinase/protein kinase B signal transduction [direct assay: PMID 12817016]
- Adora3 acts causally upstream of or within histamine secretion by mast cell (occurs in mast cell) [direct assay: PMID 12817016]
- Adora3 acts causally upstream of or within G protein-coupled adenosine receptor signaling pathway (occurs in mast cell) [mutant phenotype: PMID 12817016]
Other statements:
- Adora3 (located in plasma membrane (part of mast cell)) [direct assay: PMID 12817016]
- Adora3 (located in plasma membrane) [mutant phenotype: PMID 10660615]